Caption: Illustrative diagram showing the possible intervention/therapeutic effects on endometriosis through the cholinergic anti-inflammatory pathway (CAIP). Endometriosis can induce pain and infertility, which can cause stress and depression, which, in turn, can lead to the activation of the HPA/SAM axes, resulting in increased release of catecholamines such as noradrenaline. The increased noradrenaline levels may induce the suppression of the DRD2 signaling pathway, the activation of the adrenergic receptor β2 (ADRB2), and the subsequent activation of the ADRB2/CREB/PKA signaling pathway, leading to increased angiogenesis and cellular proliferation, and thus lesional progression. Endometriotic lesions and inflammation are mutually stimulatory, and inflammation may also activate nociceptors such as TRPV1, facilitating pain sensation. The CAIP can be activated either by VNS or by α7nAChR agonists, leading to suppression, abrogation or attenuation of depression, pain, and inflammation, thereby achieving the therapeutic results.
Paper: Reduced vagal tone in women with endometriosis and auricular vagus nerve stimulation as a potential therapeutic approach. Meihua Hao, et al. Sci Rep. 2021;11:1345. PMC7809474, F5
Pathway figure: Illustrative diagram showing the possible intervention/therapeutic effects on endometriosis through the cholinergic anti-inflammatory pathway (CAIP)
